Ertugliflozin and sitagliptin
KEGG drug D11066
Also called: Steglujan (TN)

[Properties]
* Component: (Ertugliflozin pidolate | Ertugliflozin), (Sitagliptin phosphate | Sitagliptin | Sitagliptin phosphate)

[Efficacy]
* Antidiabetic

[Diseases]
* Type 2 diabetes mellitus

[Metabolism]
* Enzyme: UGT1A9, UGT2B7

[Class]
* Antidiabetic agent
* DG02044  Hypoglycemic agent
* DG03035  Combination of DPP-4 inhibitor and SGLT2 inhibitor
* Metabolizing enzyme substrate
* DG02924  UGT substrate
* DG03188  UGT1A9 substrate
* DG03190  UGT2B7 substrate

[Classification]
* Anatomical Therapeutic Chemical (ATC) classification > A ALIMENTARY TRACT AND METABOLISM > A10 DRUGS USED IN DIABETES > A10B BLOOD GLUCOSE LOWERING DRUGS, EXCL. INSULINS > A10BD Combinations of oral blood glucose lowering drugs > A10BD24 Sitagliptin and ertugliflozin
* USP drug classification > Blood Glucose Regulators > Antidiabetic Combinations > Ertugliflozin/ Sitagliptin
* Drug groups > Antidiabetic agent > DG02044  Hypoglycemic agent > DG03035  Combination of DPP-4 inhibitor and SGLT2 inhibitor
* Drug groups > Metabolizing enzyme substrate > DG02924  UGT substrate > DG03188  UGT1A9 substrate
* Drug groups > Metabolizing enzyme substrate > DG02924  UGT substrate > DG03190  UGT2B7 substrate
* New drug approvals in Europe [br08329.html] > European public assessment reports (EPAR) authorised medicine
* Drug metabolizing enzymes and transporters [br08309.html] > Drug metabolizing enzymes

[Comment]
* Ertugliflozin is primarily metabolized by UGT1A9 and UGT2B7.
* ATC code: A10BD24
* Product: D11066<US>

[Cross-references]
* PubChem: 375581013
